MNXR118296: L-ornithine N(5)-monooxygenase [NAD(P)H]

Reaction: NAD(P) (MNXM137) + N(5)-hydroxy-L-ornithine (MNXM6354) + H2O (WATER) = NAD(P)H (MNXM162231) + O2 (MNXM735438) + L-ornithine (MNXM741175)
Not balanced or not checked.
Compounds:
- NAD(P) (MNXM137; metacycM:NAD-P-OR-NOP), C21H25N7O14P2*, charge -1, SMILES [*]O[C@@H]1[C@H](O)[C@@H](COP(=O)([O-])OP(=O)([O-])OC[C@H]2O[C@@H]([N+]3=CC=CC(C(N)=O)=C3)[C@H](O)[C@@H]2O)O[C@H]1N1C=NC2=C(N)N=CN=C21
- N(5)-hydroxy-L-ornithine (MNXM6354; chebi:78275), C5H12N2O3, charge 0, SMILES [NH3+][C@@H](CCCNO)C(=O)[O-]
- H2O (WATER; mnx:WATER), H2O, charge 0, SMILES [H]O[H]
- NAD(P)H (MNXM162231; metacycM:NADH-P-OR-NOP), C21H26N7O14P2*, charge -2, SMILES [*]O[C@@H]1[C@H](O)[C@@H](COP(=O)([O-])OP(=O)([O-])OC[C@H]2O[C@@H](N3C=CCC(C(N)=O)=C3)[C@H](O)[C@@H]2O)O[C@H]1N1C=NC2=C1N=CN=C2N
- O2 (MNXM735438; chebi:15379), O2, charge 0, SMILES O=O
- L-ornithine (MNXM741175; chebi:46911), C5H13N2O2, charge 1, SMILES [NH3+]CCC[C@H]([NH3+])C(=O)[O-]
EC numbers: 1.14.13.196 (L-ornithine N(5)-monooxygenase [NAD(P)H])

The same reaction in each source database:
- MetaCyc RXN-13783: L-ornithine + NAD(P)H + dioxygen => N5-hydroxy-L-ornithine + NAD(P)+ + H2O
- ModelSEED rxn43345: O2 + Ornithine + NADH-P-OR-NOP = H2O + N5-hydroxy-L-ornithine + NAD-P-OR-NOP
